Organism: Homo sapiens
Source: UniProt family, subfamily

Members (11):
1. 113, ERVK-10, ERVK-11, ERVK-18, ERVK-19, ERVK-25, ERVK-6, ERVK-7, ERVK-8, ERVK-9, HERVK

Category: HERV class-II K(HML-2) pol